EC 3.2.1.177: alpha-D-xyloside xylohydrolase (BRENDA)
Reaction: Hydrolysis of terminal, non-reducing alpha-D-xylose residues with release of alpha-D-xylose.
Class: Hydrolases > Glycosylases > Glycosidases, i.e. enzymes that hydrolyse O- and S-glycosyl compounds
Synonyms: alpha-D-xyloside xylohydrolase, alpha-xylosidase, alpha-xylosidase 31A, AtXYL1, AxlA, CjXyl31A, xyl31A, XylS, YicI
MetaCyc pathways: glycogen degradation I; starch degradation I; starch degradation IV; xyloglucan degradation II (exoglucanase)
KEGG pathways: Starch and sucrose metabolism

Protein in Escherichia coli: yicI (P31434) [Okuyama 2006, Lovering 2005, Okuyama 2004]
Substrates and products in Escherichia coli: 4-nitrophenyl-alpha-D-xyloside + H2O -> 4-nitrophenol + alpha-D-xylose [Okuyama 2006, Lovering 2005, Okuyama 2004]; isoprimeverose + H2O -> alpha-D-xylose + beta-D-glucose [Okuyama 2006, Okuyama 2004]; specific activity of wild-type enzyme with 4-nitrophenyl-alpha-D-glucoside is 96244fold lower compared to specific activity with isoprimeverose [Okuyama 2006]; 4-nitrophenyl alpha-D-glucopyranoside + H2O -> 4-nitrophenol + alpha-D-glucose (low activity) [Lovering 2005]; alpha-D-xylopyranosyl fluoride + H2O -> alpha-D-xylose + fluoride [Lovering 2005, Okuyama 2004]; the enzyme alos shows transglycosylation activity [Okuyama 2004]; xyloglucan oligosaccharide + H2O -> alpha-D-xylose + ? [Okuyama 2004]
Metals and ions in Escherichia coli: no effect on hydrolysis of 4-nitrophenyl-alpha-D-xyloside: Ca2+, Mg2+, Mn2+, Zn2+, Ni2+, Cu2+, and Co2+ [Lovering 2005]
Inhibitors (-) in Escherichia coli: (5R)-5-fluoro-alpha-D-xylopyranosyl fluoride (mechanism-based inactivator) [Lovering 2005]; (5S)-5-fluoro-alpha-D-xylopyranosyl fluoride (mechanism-based inactivator) [Lovering 2005]; 1-deoxynojirimycin [Lovering 2005]; 1-deoxyxylonojirimycin [Lovering 2005]; xyloisofagomine [Lovering 2005]
Ki in Escherichia coli: 0.00045 mM for (5R)-5-fluoro-alpha-D-xylopyranosyl fluoride (pH 7.0, 37°C, mechanism-based inactivator) [Lovering 2005]; 0.0009 mM for 1-deoxyxylonojirimycin (pH 7.0, 37°C) [Lovering 2005]; 0.0098 mM for (5S)-5-fluoro-alpha-D-xylopyranosyl fluoride (pH 7.0, 37°C, mechanism-based inactivator) [Lovering 2005]; 0.13 mM for 1-deoxynojirimycin (pH 7.0, 37°C) [Lovering 2005]; 0.17 mM for xyloisofagomine (pH 7.0, 37°C) [Lovering 2005]
KM in Escherichia coli: 0.71 mM for 4-nitrophenyl-alpha-D-xyloside (pH 7.0, 37°C) [Lovering 2005]; 0.97 mM for alpha-D-xylopyranosyl fluoride (pH 7.0, 37°C) [Lovering 2005]; 7.7 mM for 4-nitrophenyl-alpha-D-glucopyranoside (pH 7.0, 37°C) [Lovering 2005]; 0.17 mM for alpha-D-xylopyranosyl fluoride (pH 7.0, 37°C) [Okuyama 2004]; 0.52 mM for 4-nitrophenyl-alpha-D-xyloside (pH 7.0, 37°C) [Okuyama 2004]; 0.55 mM for Isoprimeverose (pH 7.0, 37°C) [Okuyama 2004]
kcat in Escherichia coli: 0.046 s-1 for 4-nitrophenyl-alpha-D-glucopyranoside (pH 7.0, 37°C) [Lovering 2005]; 0.13 s-1 for 4-nitrophenyl-alpha-D-xyloside (pH 7.0, 37°C) [Lovering 2005]; 75 s-1 for alpha-D-xylopyranosyl fluoride (pH 7.0, 37°C) [Lovering 2005]; 0.173 s-1 for 4-nitrophenyl-alpha-D-xyloside (pH 7.0, 37°C) [Okuyama 2004]; 51.3 s-1 for Isoprimeverose (pH 7.0, 37°C) [Okuyama 2004]; 195 s-1 for alpha-D-xylopyranosyl fluoride (pH 7.0, 37°C) [Okuyama 2004]
kcat/KM in Escherichia coli: 0.0064 mM-1 s-1 for 4-nitrophenyl-alpha-D-glucopyranoside (pH 7.0, 37°C) [Lovering 2005]; 0.18 mM-1 s-1 for 4-nitrophenyl-alpha-D-xyloside (pH 7.0, 37°C) [Lovering 2005]; 77.3 mM-1 s-1 for alpha-D-xylopyranosyl fluoride (pH 7.0, 37°C) [Lovering 2005]; 3.33 mM-1 s-1 for 4-nitrophenyl-alpha-D-xyloside (pH 7.0, 37°C) [Okuyama 2004]; 93.3 mM-1 s-1 for Isoprimeverose (pH 7.0, 37°C) [Okuyama 2004]; 1220 mM-1 s-1 for alpha-D-xylopyranosyl fluoride (pH 7.0, 37°C) [Okuyama 2004]
Specific activity in Escherichia coli: 0.00126 µmol/min/mg (isoprimeverose, pH 7.0, 37°C, mutant enzyme C307I) [Okuyama 2006]; 0.00545 µmol/min/mg (isoprimeverose, pH 7.0, 37°C, mutant enzyme K414W) [Okuyama 2006]; 0.0187 µmol/min/mg (4-nitrophenyl-alpha-D-xyloside, pH 7.0, 37°C, wild-type enzyme) [Okuyama 2006]; 0.0192 µmol/min/mg (isoprimeverose, pH 7.0, 37°C, mutant enzyme W345I) [Okuyama 2006]; 0.0495 µmol/min/mg (isoprimeverose, pH 7.0, 37°C, mutant enzyme F277Y) [Okuyama 2006]; 20.5 µmol/min/mg (isoprimeverose, pH 7.0, 37°C, wild-type enzyme) [Okuyama 2006]; 0.503 µmol/min/mg (pH 7.0, 37°C) [Okuyama 2004]
Variants in Escherichia coli: C307I (isoprimeverose-hydrolyzing activity of the mutant enzyme is reduced 400fold compared to wild-type enzyme. alpha-Glucosidase activity is not detected) [Okuyama 2006]; C307I/F308D (alpha-xylosidase activity of wild-type enzyme is converted into alpha-glucosidase activity. Mutant shows 140fold higher hydrolytic activity against p-nitrophenyl alpha-glucopyranoside than wild-type YicI. The mutant is able to hydrolyze nigerose [alpha-D-Glcp-(1->3)-D-Glcp] and kojibiose [alpha-D-Glcp-(1->2)-D-Glcp], which are not hydrolyzed by the wild-type enzyme. Isoprimeverose-hydrolyzing activity of the L1Chi mutant is decreased by about 3700fold, and that of C307I/F308D is diminished to below the limits of detection. alpha-Glucosidase activity with 4-nitrophenyl alpha-D-glucoside is increased 132fold compared to wild-type activity) [Okuyama 2006]; F277Y (isoprimeverose-hydrolyzing activity of the mutant enzyme is reduced 20fold compared to wild-type enzyme. alpha-Glucosidase activity is not detected (alpha-glucosidase activity of the wild-type enzyme is 96244fold lower than specific activity with isoprimeverose)) [Okuyama 2006]; K414W (isoprimeverose-hydrolyzing activity of the mutant enzyme is reduced 12000fold compared to wild-type enzyme. alpha-Glucosidase activity is not detected) [Okuyama 2006]; W345I (isoprimeverose-hydrolyzing activity of the mutant enzyme is reduced 16000fold compared to wild-type enzyme. alpha-Glucosidase activity is not detected) [Okuyama 2006]
Subunits in Escherichia coli: hexamer (crystallographic data) [Lovering 2005]; hexamer (6 * 88000, SDS-PAGE) [Okuyama 2004]; hexamer (6 * 88079, calculated from sequence) [Okuyama 2004]
Molecular weight in Escherichia coli: 88000 Da (6 * 88000, SDS-PAGE) [Okuyama 2004]; 88079 Da (6 * 88079, calculated from sequence) [Okuyama 2004]; 530000 Da (gel filtration) [Okuyama 2004]
pH optimum in Escherichia coli: 7 (assay at) [Okuyama 2006, Lovering 2005]; 6.4 (hydrolysis of 4-nitrophenyl-alpha-D-xyloside) [Lovering 2005]; 7 [Okuyama 2004]
pH range in Escherichia coli: 5-8 (pH 5.0: about 60% of maximal activity, pH 8.0: about 45% of maximal activity) [Lovering 2005]; 5-9 (pH 5.0: about 35% of maximal activity, pH 9.0: about 65% of maximal activity) [Okuyama 2004]
Temperature optimum in Escherichia coli: 37 °C (assay at) [Okuyama 2006, Lovering 2005]; 50 °C (hydrolysis of 4-nitrophenyl-alpha-D-xyloside increases up to 50°C, activity is rapidly lost at higher temperatures) [Lovering 2005]
pH stability in Escherichia coli: 4.7-10.1 (4°C, 24 h, stable) [Okuyama 2004]
Thermal stability in Escherichia coli: 7 °C (37°C, retains full activity for 48 h) [Lovering 2005]; 47 °C (15 min, stable up to) [Okuyama 2004]; 55 °C (15 min, about 70% loss of activity) [Okuyama 2004]
Storage in Escherichia coli: 4°C, pH 7.0, retains full activity for several months [Lovering 2005]
Crystal structure in Escherichia coli: hanging drop method, 2.2 A resolution structure [Lovering 2005]
Names used in Escherichia coli: YicI [Okuyama 2006, Lovering 2005, Okuyama 2004]

Protein in Cellvibrio japonicus: xyl31A (B3PBD9) [Larsbrink 2011]; studied in [Silipo 2012]
Natural substrates and products in Cellvibrio japonicus: alpha-D-Xyl-(1->6)-beta-D-Glc-(1->4)-[alpha-D-Xyl-(1->6)]-beta-D-Glc-(1->4)-[alpha-D-Xyl-(1->6)]-beta-D-Glc-(1->4)-D-Glc + H2O -> D-xylose + beta-D-Glc-(1->4)-[alpha-D-Xyl-(1->6)]-beta-D-Glc-(1->4)-[alpha-D-Xyl-(1->6)]-beta-D-Glc-(1->4) D-Glc [Silipo 2012]
Substrates and products in Cellvibrio japonicus: 4-nitrophenyl-alpha-D-xylopyranoside + H2O -> 4-nitrophenol + alpha-D-xylose [Larsbrink 2011]; isoprimeverose + H2O -> alpha-D-xylose + beta-D-glucose (kcat/KM is 11.5% compared to the value for 4-nitrophenyl-beta-isoprimeveroside) [Larsbrink 2011]; CjXyl31A exhibits high regiospecificity for the hydrolysis of xylogluco-oligosaccharides, with a particular preference for longer substrates [Larsbrink 2011]; Xyl-alpha-(1->6)-Glc-beta-(1->4)-Glc + H2O -> ? [Larsbrink 2011]; the enzyme CjXyl31A demonstrates an exquisite regioselectivity for the terminal nonreducing-end alpha-(1->6)-xylose of xyloglucan oliogosaccharides [Silipo 2012]; xyloglucan oligosaccharide + H2O -> ? (extensive interactions between the enzyme's active-site variants and xyloglucan hexa- and heptasaccharides. The enzyme recognizes the entire cello-tetraosyl backbone of the substrate and product in positive enzyme subsites and makes further significant interactions with internal pendant alpha-(1->6)-linked xylosyl units, role of the PA14 domain, stereochemistry of the hydrolysis, overview) [Silipo 2012]
KM in Cellvibrio japonicus: 0.39 mM for 4-nitrophenyl-alpha-D-xylopyranoside (pH 6, 25°C) [Larsbrink 2011]; 0.7 mM for Xyl-alpha-(1->6)-Glc-beta-(1->4)-Glc (pH 6, 25°C) [Larsbrink 2011]; 55 mM for Isoprimeverose (pH 6, 25°C) [Larsbrink 2011]
kcat in Cellvibrio japonicus: 0.58 s-1 for 4-nitrophenyl-alpha-D-xylopyranoside (pH 6, 25°C) [Larsbrink 2011]; 2.94 s-1 for Isoprimeverose (pH 6, 25°C) [Larsbrink 2011]; 9.39 s-1 for Xyl-alpha-(1->6)-Glc-beta-(1->4)-Glc (pH 6, 25°C) [Larsbrink 2011]
kcat/KM in Cellvibrio japonicus: 0.05 mM-1 s-1 for Isoprimeverose (pH 6, 25°C) [Larsbrink 2011]; 1.48 mM-1 s-1 for 4-nitrophenyl-alpha-D-xylopyranoside (pH 6, 25°C) [Larsbrink 2011]; 13.4 mM-1 s-1 for Xyl-alpha-(1->6)-Glc-beta-(1->4)-Glc (pH 6, 25°C) [Larsbrink 2011]
Function in Cellvibrio japonicus: physiological function (the enzyme is involved in xyloglucan saccharification) [Larsbrink 2011]; evolution (the enzyme belongs to the glycoside hydrolase family 31, GH31) [Silipo 2012]; extensive interactions between the enzyme's active-site variants and xyloglucan hexa- and heptasaccharides, role of the PA14 domain, structure-function analysis using a combination of NMR spectroscopic techniques, including saturation transfer difference and transfer NOE spectroscopy [Silipo 2012]
Localisation in Cellvibrio japonicus: outer membrane [Larsbrink 2011]
Variants in Cellvibrio japonicus: D659A (site-directed mutagenesis, active site mutant, catalytically inactive variant) [Silipo 2012]
Subunits in Cellvibrio japonicus: x * 113643, calculated from sequence [Larsbrink 2011]
Molecular weight in Cellvibrio japonicus: 113643 Da (x * 113643, calculated from sequence) [Larsbrink 2011]
pH optimum in Cellvibrio japonicus: 6 (assay at) [Larsbrink 2011]; 6.5 [Larsbrink 2011]
pH range in Cellvibrio japonicus: 4.5-8.5 (pH 4.5: about 60% of maximal activity, pH 8.5: about 60% of maximal activity) [Larsbrink 2011]
Temperature optimum in Cellvibrio japonicus: 25 °C (assay at) [Larsbrink 2011]
Thermal stability in Cellvibrio japonicus: 35 °C (4 h, 15% loss of activity) [Larsbrink 2011]; 45 °C (4 h, 15% loss of activity) [Larsbrink 2011]
Crystal structure in Cellvibrio japonicus: crystallographic structures of both the apo enzyme and the trapped covalent 5-fluoro-beta-xylosyl-enzyme intermediate, together with docking studies with the XXXG heptasaccharide the importance of a PA14 domain insert in the recognition of longer oligosaccharides by extension of the active-site pocket [Larsbrink 2011]
Cloning in Cellvibrio japonicus: expression in Escherichia coli [Larsbrink 2011]
Application in Cellvibrio japonicus: biotechnology (saccharification of cell wall polymers) [Larsbrink 2011]
Names used in Cellvibrio japonicus: xyl31A [Larsbrink 2011]; alpha-xylosidase [Silipo 2012]; alpha-xylosidase 31A [Silipo 2012]; CjXyl31A [Silipo 2012]

Protein in uncultured microorganism: A0A169PW02 (isolated from a soil metagenomic library) [Matsuzawa 2016]
Natural substrates and products in uncultured microorganism: tamarind seed xyloglucan + H2O -> D-xylose + ? [Matsuzawa 2016]
Substrates and products in uncultured microorganism: 4-nitrophenyl alpha-D-glucopyranoside + H2O -> 4-nitrophenol + D-glucose (low activity) [Matsuzawa 2016]; 4-nitrophenyl alpha-D-xylopyranoside + H2O -> 4-nitrophenol + D-xylose (best substrate) [Matsuzawa 2016]; alpha-D-Xyl-(1->6)-beta-D-Glc-(1->4)-[alpha-D-Xyl-(1->6)]-beta-D-Glc + H2O -> alpha-D-Xyl-(1->6)-beta-D-Glc-(1->4)-beta-D-Glc + D-xylose (low activity) [Matsuzawa 2016]; alpha-D-Xyl-(1->6)-beta-D-Glc-(1->4)-[alpha-D-Xyl-(1->6)]-beta-D-Glc-(1->4)-[alpha-D-Xyl-(1->6)]-beta-D-Glc + H2O -> ? (low activity) [Matsuzawa 2016]; isoprimeverose + H2O -> D-xylose + D-glucose (6-O-(alpha-D-xylopyranosyl)-D-glucose or 6-O-alpha-D-xylopyranosyl-beta-D-glucopyranose, low activity) [Matsuzawa 2016]; substrate specificty, overview. The enzyme is not active with 0.16% tamarind seed xyloglucan, maltose, 4-nitrophenyl-beta-D-glucopyranoside, 4-nitrophenyl-alpha-D-mannopyranoside, 4-nitrophenyl-beta-D-mannopyranoside, 4-nitrophenyl-alpha-L-rhamnopyranoside, 4-nitrophenyl-beta-D-xylopyranoside, 4-nitrophenyl-alpha-L-arabinofuranoside, 4-nitrophenyl-alpha-L-arabinopyranoside, 4-nitrophenyl-beta-L-arabinopyranoside, 4-nitrophenyl-alpha-L-fucopyranoside, 4-nitrophenyl-beta-D-fucopyranoside, 4-nitrophenyl-beta-L-fucopyranoside, 4-nitrophenyl-alpha-D-galactopyranoside, and 4-nitrophenyl-beta-D-galactopyranoside [Matsuzawa 2016]
Metals and ions in uncultured microorganism: poor effect on activity by 5 mM Mg2+, Mn2+ and Ca2+ [Matsuzawa 2016]
Activators (+) in uncultured microorganism: no effect on activity by 10 mM EDTA [Matsuzawa 2016]
Inhibitors (-) in uncultured microorganism: Cu2+ (94% inhibition at 5 mM) [Matsuzawa 2016]; DMSO (4% inhibition at 10% and 13% at 25%) [Matsuzawa 2016]; ethanol (30% inhibition at 10% and 75% at 25%) [Matsuzawa 2016]; Fe2+ (24% inhibition at 5 mM) [Matsuzawa 2016]; no effect on activity by 10 mM EDTA [Matsuzawa 2016]; Zn2+ (85% inhibition at 5 mM) [Matsuzawa 2016]
KM in uncultured microorganism: 2.39 mM for 4-nitrophenyl alpha-D-xylopyranoside (pH 5.5, 45°C, recombinant enzyme) [Matsuzawa 2016]; 8-9 mM for Isoprimeverose (pH 5.5, 45°C, recombinant enzyme) [Matsuzawa 2016]
kcat in uncultured microorganism: 7.69 s-1 for Isoprimeverose (pH 5.5, 45°C, recombinant enzyme) [Matsuzawa 2016]; 154 s-1 for 4-nitrophenyl alpha-D-xylopyranoside (pH 5.5, 45°C, recombinant enzyme) [Matsuzawa 2016]
kcat/KM in uncultured microorganism: 0.086 mM-1 s-1 for Isoprimeverose (pH 5.5, 45°C, recombinant enzyme) [Matsuzawa 2016]; 64.4 mM-1 s-1 for 4-nitrophenyl alpha-D-xylopyranoside (pH 5.5, 45°C, recombinant enzyme) [Matsuzawa 2016]
Specific activity in uncultured microorganism: 0.2 µmol/min/mg (pH 5.5, 45°C, recombinant enzyme, substrate alpha-D-Xyl-(1->6)-beta-D-Glc-[alpha-D-Xyl-(1->6)]-beta-D-Glc-(1->4)-[alpha-D-Xyl-(1->6)]-beta-D-Glc) [Matsuzawa 2016]; 0.22 µmol/min/mg (pH 5.5, 45°C, recombinant enzyme, substrate alpha-D-Xyl-(1->6)-beta-D-Glc-[alpha-D-Xyl-(1->6)]-beta-D-Glc-(1->4)-beta-D-Glc) [Matsuzawa 2016]; 0.54 µmol/min/mg (pH 5.5, 45°C, recombinant enzyme, substrate 4-nitrophenyl alpha-D-glucopyranoside) [Matsuzawa 2016]; 2 µmol/min/mg (pH 5.5, 45°C, recombinant enzyme, substrate isoprimeverose) [Matsuzawa 2016]; 69.5 µmol/min/mg (pH 5.5, 45°C, recombinant enzyme, substrate 4-nitrophenyl alpha-D-xylopyranoside) [Matsuzawa 2016]
Function in uncultured microorganism: evolution (the enzyme belongs to the glycosylhydrolase family 31, GH31) [Matsuzawa 2016]; physiological function (alpha-xylosidase is important for the degradation of oligoxyloglucan saccharides) [Matsuzawa 2016]
pH optimum in uncultured microorganism: 5.5 (recombinant enzyme) [Matsuzawa 2016]
Temperature optimum in uncultured microorganism: 45 °C (recombinant enzyme) [Matsuzawa 2016]
Cloning in uncultured microorganism: gene meXyl31, DNA and amino acid sequence determination and analysis, phylogenetic tree, recombinant expression of His6-tagged enzyme in Escherichia coli strain BL21(DE3) [Matsuzawa 2016]
Purification in uncultured microorganism: recombinant His6-tagged enzyme MeXyl31 from Escherichia coli strain BL21(DE3) by nickel affinity chromatography [Matsuzawa 2016]
Names used in uncultured microorganism: MeXyl31 [Matsuzawa 2016]

Protein in Saccharolobus solfataricus: xylS (Q9P999) [Moracci 2000, Trincone 2001]
Substrates and products in Saccharolobus solfataricus: 4-nitrophenyl alpha-D-xyloside + H2O -> 4-nitrophenol + alpha-D-xylose [Moracci 2000]; 4-nitrophenyl alpha-maltoside + H2O -> 4-nitrophenyl alpha-D-glucoside + D-glucose (low activity) [Moracci 2000]; 4-nitrophenyl beta-isoprimeveroside + H2O -> 4-nitrophenyl beta-D-glucoside + D-xylose [Moracci 2000]; 4-nitrophenyl-alpha-D-glucoside + H2O -> 4-nitrophenol + alpha-D-glucose (kcat/KM is 0.2% compared to the value for 4-nitrophenyl-beta-isoprimeveroside) [Moracci 2000]; 4-nitrophenyl-alpha-D-xyloside + H2O -> 4-nitrophenol + alpha-D-xylose (kcat/KM is 3% compared to the value for 4-nitrophenyl-beta-isoprimeveroside) [Moracci 2000]; isoprimeverose + H2O -> alpha-D-xylose + beta-D-glucose (kcat/KM is 11.5% compared to the value for 4-nitrophenyl-beta-isoprimeveroside) [Moracci 2000]; maltose + H2O -> 2 D-glucose (kcat/KM is 1% compared to the value for 4-nitrophenyl-beta-isoprimeveroside) [Moracci 2000]; maltotriose + H2O -> D-maltose + D-glucose (kcat/KM is 3% compared to the value for 4-nitrophenyl-beta-isoprimeveroside) [Moracci 2000]; exo-acting enzyme, attacks the non-reducing end of the substrate. No activity is found on isomaltose, trehalose, sucrose, starch, amylose, glycogen, pullulan, xyloglucan, 4-nitrophenyl-alpha-D-galactoside, 4-nitrophenyl-alpha-L-arabinoside, 4-nitrophenyl-alpha-L-rhamnoside, 4-nitrophenyl-alpha-D-mannoside, and 4-nitrophenyl-alpha-L-fucoside [Moracci 2000]; xyloglucan oligosaccharide + H2O -> alpha-D-xylose + ? (xyloglucan oligosaccharide from tamarind seed xyloglucan) [Moracci 2000]; 4-nitrophenyl beta-isoprimeveroside + H2O -> alpha-D-xylose + 4-nitrophenyl beta-D-glucopyranoside [Trincone 2001]; isoprimeverose + H2O -> alpha-D-xylose + beta-D-glucose [Trincone 2001]; the enzyme has transxylosidic activity and is able to synthesize alpha-xylosides. The attachment of xylose is greatly favored on the oxygen of the C-6 of a free glucose molecule, the 4-nitrophenyl-beta derivative of glucose, and the 4-nitrophenyl derivative of cellobiose [Trincone 2001]; the enzyme has transxylosidic activity, forming, in a retaining mode alpha-xylosides. The attachment of xylose is greatly favored on the oxygen of the C-6 of (i) a free glucose molecule, (ii) the 4-nitrophenyl beta derivative of glucose, and (iii) the 4-nitrophenyl beta-derivative of cellobiose. The exo-acting characteristic of this enzyme is also operative in the synthetic mode as is found in the hydrolytic reaction [Trincone 2001]
Substrates and products in Saccharolobus solfataricus: xyloglucan oligosaccharide + H2O -> alpha-D-xylose + ? [Trincone 2001]
Specific activity in Saccharolobus solfataricus: 2.43 µmol/min/mg (pH 5.5, 75°C) [Moracci 2000]
Source tissue in Saccharolobus solfataricus: culture condition:isoprimeverose-grown cell [Trincone 2001]
Subunits in Saccharolobus solfataricus: monomer (1 * 72000, SDS-PAGE) [Moracci 2000]; monomer (1 * 84432, calculated from sequence) [Moracci 2000]
Molecular weight in Saccharolobus solfataricus: 72000 Da (1 * 72000, SDS-PAGE) [Moracci 2000]; 84432 Da (1 * 84432, calculated from sequence) [Moracci 2000]; 84500 Da (mass spectrometry) [Moracci 2000]; 92000 Da (gel filtration) [Moracci 2000]
pH optimum in Saccharolobus solfataricus: 5.5 (assay at) [Moracci 2000]
Temperature optimum in Saccharolobus solfataricus: 65 °C (assay at) [Moracci 2000]; 90 °C [Moracci 2000]
Thermal stability in Saccharolobus solfataricus: 90 °C (half-life: 38 h) [Moracci 2000]
Cloning in Saccharolobus solfataricus: overexpression in Escherichia coli [Moracci 2000]; expression in Escherichia coli [Trincone 2001]
Names used in Saccharolobus solfataricus: alpha-D-xyloside xylohydrolase [Moracci 2000]; XylS [Moracci 2000, Trincone 2001]

Protein in Tropaeolum majus: Q9ZP04 [Crombie 2002]
Substrates and products in Tropaeolum majus: 4-methylumbelliferyl-alpha-D-glucoside + H2O -> 4-methylumbelliferol + D-glucose [Crombie 2002]; maltose + H2O -> 2 D-glucose [Crombie 2002]; maltotetraose + H2O -> maltotriose + D-glucose [Crombie 2002]; maltotriose + H2O -> D-maltose + D-glucose [Crombie 2002]; xyloglucan + H2O -> xylose + ? [Crombie 2002]
Function in Tropaeolum majus: physiological function (the enzyme is involved in the mobilisation of xyloglucan from the cotyledons of germinated seeds of Tropaeolum majus) [Crombie 2002]
Source tissue in Tropaeolum majus: cotyledon [Crombie 2002]
Post-translational modification in Tropaeolum majus: six putative N-glycosylation sites at amino acid 28,165, 323, 394, 495 and 509 [Crombie 2002]
Subunits in Tropaeolum majus: x * 104937, calculated from sequence [Crombie 2002]
Molecular weight in Tropaeolum majus: 104937 Da (x * 104937, calculated from sequence) [Crombie 2002]
pH optimum in Tropaeolum majus: 5 (assay at) [Crombie 2002]
Temperature optimum in Tropaeolum majus: 30 °C (assay at) [Crombie 2002]
pI in Tropaeolum majus: 5.5 (calculated from sequence) [Crombie 2002]

Protein in Arabidopsis thaliana: XYL1 (Q9S7Y7) [Iglesias 2006, Sampedro 2001]
Expression in Arabidopsis thaliana: the expression level of AtXYL1 does not show a clear relationship with growth rates [Iglesias 2006]
Source tissue in Arabidopsis thaliana: flower [Iglesias 2006]; inflorescence (the expression level is lower in the apical part of the inflorescence stem when compared with the basal region) [Iglesias 2006]; leaf (expression level of AtXYL1 is higher in younger leaves than in mature ones) [Iglesias 2006]; root [Iglesias 2006]; seedling (apoplastic fraction) [Iglesias 2006]; silique [Iglesias 2006]; leaf (alpha-xylosidase activity and AtXYL1 expression increase from older to younger leaves) [Sampedro 2001]; seedling (apoplastic extraction) [Sampedro 2001]
Post-translational modification in Arabidopsis thaliana: contains eight possible glycosylation sites [Sampedro 2001]
Cloning in Arabidopsis thaliana: the gene is introduced in a suitable expression vector and used to transform Saccharomyces cerevisiae [Sampedro 2001]
Names used in Arabidopsis thaliana: AtXYL1 [Sampedro 2001]

Protein in Aspergillus niger: studied in [Jabbour 2013]
Natural substrates and products in Aspergillus niger: the enzyme promotes the release of free glucose and xylose from substrates containing alpha-linked xylose, including isoprimeverose, the heptasaccharide subunit of pea xyloglucan, and tamarind xyloglucan [Jabbour 2013]
Substrates and products in Aspergillus niger: xyloglucan + H2O -> ? (pea xyloglucan, tamarind xyloglucans, etiolated peas, green peas, corn stover, lamb's quarters) [Jabbour 2013]
Inhibitors (-) in Aspergillus niger: D-glucose [Jabbour 2013]; D-xylose [Jabbour 2013]
Ki in Aspergillus niger: 13.7 mM for D-xylose (pH 4.8, temperature not specified in the publication) [Jabbour 2013]; 109 mM for D-glucose (pH 4.8, temperature not specified in the publication) [Jabbour 2013]
Localisation in Aspergillus niger: extracellular (a secreted alpha-xylosidase) [Jabbour 2013]
pH optimum in Aspergillus niger: 4.8 (assay at) [Jabbour 2013]
Application in Aspergillus niger: synthesis (utility of enzyme AxlA from Aspergillus niger in supplementation of CTec2/HTec2 from Trichoderma reesei for enhancing release of free Glc and Xyl in combination with commercial enzyme cocktails from dicotyledonous and monocotyledonous plants, overview. AxlA supplementation also improves Glc yields from corn stover treated with the commercial cellulase Accellerase 1000) [Jabbour 2013]
Names used in Aspergillus niger: alpha-xylosidase [Jabbour 2013]; AxlA [Jabbour 2013]

Protein in Brassica oleracea var. capitata: studied in [Sampedro 2001]
Substrates and products in Brassica oleracea var. capitata: xyloglucan + H2O -> xylose + ? (xyloglucan oligosaccharide from tamarind seed xyloglucan) [Sampedro 2001]
Specific activity in Brassica oleracea var. capitata: 1.7 µmol/min/mg (pH 4.5, 40°C) [Sampedro 2001]
Source tissue in Brassica oleracea var. capitata: leaf [Sampedro 2001]
Subunits in Brassica oleracea var. capitata: x * 89000, SDS-PAGE [Sampedro 2001]
Molecular weight in Brassica oleracea var. capitata: 89000 Da (x * 89000, SDS-PAGE) [Sampedro 2001]
pH optimum in Brassica oleracea var. capitata: 4.5 [Sampedro 2001]
pI in Brassica oleracea var. capitata: 8.3 (isoelectric focusing) [Sampedro 2001]

Protein in Saccharolobus solfataricus MT4: xylS (Q9P999) [Moracci 2000]
Substrates and products in Saccharolobus solfataricus MT4: 4-nitrophenyl alpha-maltoside + H2O -> 4-nitrophenyl alpha-D-glucoside + D-glucose (low activity) [Moracci 2000]; 4-nitrophenyl-alpha-D-glucoside + H2O -> 4-nitrophenol + alpha-D-glucose (kcat/KM is 0.2% compared to the value for 4-nitrophenyl-beta-isoprimeveroside) [Moracci 2000]; 4-nitrophenyl-alpha-D-xyloside + H2O -> 4-nitrophenol + alpha-D-xylose (kcat/KM is 3% compared to the value for 4-nitrophenyl-beta-isoprimeveroside) [Moracci 2000]; maltose + H2O -> 2 D-glucose (kcat/KM is 1% compared to the value for 4-nitrophenyl-beta-isoprimeveroside) [Moracci 2000]; exo-acting enzyme, attacks the non-reducing end of the substrate. No activity is found on isomaltose, trehalose, sucrose, starch, amylose, glycogen, pullulan, xyloglucan, 4-nitrophenyl-alpha-D-galactoside, 4-nitrophenyl-alpha-L-arabinoside, 4-nitrophenyl-alpha-L-rhamnoside, 4-nitrophenyl-alpha-D-mannoside, and 4-nitrophenyl-alpha-L-fucoside [Moracci 2000]

Protein in Saccharolobus solfataricus P2: xylS (Q9P999) [Trincone 2001]
Substrates and products in Saccharolobus solfataricus P2: 4-nitrophenyl beta-isoprimeveroside + H2O -> alpha-D-xylose + 4-nitrophenyl beta-D-glucopyranoside [Trincone 2001]; isoprimeverose + H2O -> alpha-D-xylose + beta-D-glucose [Trincone 2001]; the enzyme has transxylosidic activity, forming, in a retaining mode alpha-xylosides. The attachment of xylose is greatly favored on the oxygen of the C-6 of (i) a free glucose molecule, (ii) the 4-nitrophenyl beta derivative of glucose, and (iii) the 4-nitrophenyl beta-derivative of cellobiose. The exo-acting characteristic of this enzyme is also operative in the synthetic mode as is found in the hydrolytic reaction [Trincone 2001]; xyloglucan oligosaccharide + H2O -> alpha-D-xylose + ? [Trincone 2001]

References:
[Larsbrink 2011] Larsbrink, J.; Izumi, A.; Ibatullin, F.; Nakhai, A.; Gilbert, H.J.; Davies, G.J.; Brumer, H. Structural and enzymatic characterisation of a glycoside hydrolase family 31 alpha-xylosidase from Cellvibrio japonicus involved in xyloglucan saccharification (2011), Biochem. J., 436, 567-580.
[Okuyama 2006] Okuyama, M.; Kaneko, A.; Mori, H.; Chiba, S.; Kimura, A. Structural elements to convert Escherichia coli alpha-xylosidase (YicI) into alpha-glucosidase (2006), FEBS Lett., 580, 2707-2711.
[Moracci 2000] Moracci, M.; Cobucci Ponzano, B.; Trincone, A.; Fusco, S.; De Rosa, M.; van Der Oost, J.; Sensen, C.W.; Charlebois, R.L.; Rossi, M. Identification and molecular characterization of the first alpha-xylosidase from an archaeon (2000), J. Biol. Chem., 275, 22082-22089.
[Lovering 2005] Lovering, A.L.; Lee, S.S.; Kim, Y.W.; Withers, S.G.; Strynadka, N.C. Mechanistic and structural analysis of a family 31 alpha-glycosidase and its glycosyl-enzyme intermediate (2005), J. Biol. Chem., 280, 2105-2115.
[Iglesias 2006] Iglesias, N.; Abelenda, J.A.; Rodino, M.; Sampedro, J.; Revilla, G.; Zarra, I. Apoplastic glycosidases active against xyloglucan oligosaccharides of Arabidopsis thaliana (2006), Plant Cell Physiol., 47, 55-63.
[Sampedro 2001] Sampedro, J.; Sieiro, C.; Revilla, G.; Gonzalez-Villa, T.; Zarra, I. Cloning and expression pattern of a gene encoding an alpha-xylosidase active against xyloglucan oligosaccharides from Arabidopsis (2001), Plant Physiol., 126, 910-920.
[Crombie 2002] Crombie, H.J.; Chengappa, S.; Jarman, C.; Sidebottom, C.; Reid, J.S. Molecular characterisation of a xyloglucan oligosaccharide-acting alpha-D-xylosidase from nasturtium (Tropaeolum majus L.) cotyledons that resembles plant ’apoplastic’ alpha-D-glucosidases (2002), Planta, 214, 406-413.
[Okuyama 2004] Okuyama, M.; Mori, H.; Chiba, S.; Kimura A. Overexpression and characterization of two unknown proteins, YicI and YihQ, originated from Escherichia coli (2004), Protein Expr. Purif., 37, 170-179.
[Trincone 2001] Trincone, A.; Cobucci-Ponzano, B.; Di Lauro, B.; Rossi, M.; Mitsubishi, Y.; Moracci, M. Enzymatic synthesis and hydrolysis of xylogluco-oligosaccharides using the first archaeal alpha-xylosidase from Sulfolobus solfataricus (2001), Extremophiles, 5, 277-282.
[Jabbour 2013] Jabbour, D.; Borrusch, M.S.; Banerjee, G.; Walton, J.D. Enhancement of fermentable sugar yields by alpha-xylosidase supplementation of commercial cellulases (2013), Biotechnol. Biofuels, 6, 58.
[Silipo 2012] Silipo, A.; Larsbrink, J.; Marchetti, R.; Lanzetta, R.; Brumer, H.; Molinaro, A. NMR spectroscopic analysis reveals extensive binding interactions of complex xyloglucan oligosaccharides with the Cellvibrio japonicus glycoside hydrolase family 31 alpha-xylosidase (2012), Chemistry, 18, 13395-13404.
[Matsuzawa 2016] Matsuzawa, T.; Kimura, N.; Suenaga, H.; Yaoi, K. Screening, identification, and characterization of alpha-xylosidase from a soil metagenome (2016), J. Biosci. Bioeng., 122, 393-399 .